# CEACAM1
Organism: Homo sapiens
Identifier: P13688
Protein name: Cell adhesion molecule CEACAM1

Regulation collected from pathway and interaction resources:
CEACAM1 (Cell adhesion molecule CEACAM1) acts on CEACAM1 [HINT, HPRD, ICELLNET, IntAct, Lit-BM-17, NetPath; PMID 16929097, 21982860, 25363763, 26483485, 33522633, 33742094, 35219398, 36180783, 37080973, 8018919, 35922511, 15467833]
INSR (Insulin receptor) acts on CEACAM1 [Adhesome, HPRD, PhosphoPoint, REACH, Sparser; PMID 10805733, 11694516, 7592607, 7626603, 16919437]
CAMK2D (Calcium/calmodulin-dependent protein kinase type II subunit delta) activates CEACAM1 [PhosphoSite, SIGNOR, iPTMnet; PMID 17546042, 19909740, 24302721]
CD209 (CD209 antigen) acts on CEACAM1 [CellChatDB, CellPhoneDB, HPRD; PMID 16282604, 6246332, 16246332]
CEACAM6 (Cell adhesion molecule CEACAM6) acts on CEACAM1 [CellPhoneDB, HPRD, LRdb, Lit-BM-17; PMID 11590190, 8018919, 21982860]
CEACAM8 (Cell adhesion molecule CEACAM8) acts on CEACAM1 [BioGRID, CellPhoneDB, HINT, HPRD, InnateDB, LRdb, Lit-BM-17, Wojtowicz2020, connectomeDB2020; PMID 11994468, 24743304, 21982860]
CEACAM5 (Cell adhesion molecule CEACAM5) acts on CEACAM1 [CellPhoneDB, LRdb, Lit-BM-17; PMID 24987108, 21982860]
EGFR (Epidermal growth factor receptor) activates CEACAM1 [HPRD, PhosphoPoint, REACH, SPIKE, Sparser, Wang; PMID 15467833, 16919437]
SRC (Proto-oncogene tyrosine-protein kinase Src) activates CEACAM1 [Adhesome, HPRD, NetworKIN, PhosphoPoint, PhosphoSite, SIGNOR, iPTMnet, phosphoELM; PMID 9867848, 17570479]
MAP3K10 (Mitogen-activated protein kinase kinase kinase 10) acts on CEACAM1 [HPRD, HPRD-phos, PhosphoPoint, PhosphoSite, iPTMnet, phosphoELM; PMID 11850617]
MFAP3L (Microfibrillar-associated protein 3-like) acts on CEACAM1 [Cellinker, Wojtowicz2020; PMID 32822567]
PDCD1 (Programmed cell death protein 1) acts on CEACAM1 [Cellinker, Wojtowicz2020; PMID 32822567]
SELE (E-selectin) acts on CEACAM1 [CellChatDB, CellPhoneDB; PMID 1378450]
SOX9 (Transcription factor SOX-9) activates CEACAM1 [SPIKE, Wang; PMID 18794798]
Signalling regulators without a cited paper, each activates CEACAM1: FASN, IFNG [Wang]; GAB2 [Cui2007, Wang]
SOX9 (Transcription factor SOX-9) induces transcription of CEACAM1 [ExTRI, NTNU.Curated, TFe, TRRUST, DoRothEA confidence A; PMID 18794798, 22209504]
USF1 (Upstream stimulatory factor 1) induces transcription of CEACAM1 [DoRothEA-A, ENCODE-distal, ExTRI, HTRI, HTRIdb, RegNetwork, TRED, TRRUST, DoRothEA confidence A; PMID 21050451, 8055923]
USF2 (Upstream stimulatory factor 2) induces transcription of CEACAM1 [DoRothEA-A, ENCODE-distal, HTRI, HTRIdb, RegNetwork, TRED, TRRUST, DoRothEA confidence A; PMID 21050451, 8055923]
CTNNB1 (Catenin beta-1) induces transcription of CEACAM1 [TFactS; PMID 12782598]
HNF4A (Hepatocyte nuclear factor 4-alpha) induces transcription of CEACAM1 [PAZAR, TRRUST, DoRothEA confidence A; PMID 8055923]
IRF1 (Interferon regulatory factor 1) induces transcription of CEACAM1 [DoRothEA-A, ENCODE-distal, ExTRI, HOCOMOCO, HTRI, HTRIdb, JASPAR, TRRUST, DoRothEA confidence A; PMID 21050451]
IRF2 (Interferon regulatory factor 2) induces transcription of CEACAM1 [HOCOMOCO, HTRI, HTRIdb, DoRothEA confidence C; PMID 21050451]
NFKB1 (Nuclear factor NF-kappa-B p105 subunit) induces transcription of CEACAM1 [TRRUST, DoRothEA confidence D; PMID 11306560]
RELA (Transcription factor p65) induces transcription of CEACAM1 [TRRUST, DoRothEA confidence D; PMID 11306560]
SP1 (Transcription factor Sp1) induces transcription of CEACAM1 [ENCODE-distal, HTRI, HTRIdb, DoRothEA confidence D; PMID 21050451]
SP2 (Transcription factor Sp2) represses transcription of CEACAM1 [ExTRI, TRRUST, DoRothEA confidence D; PMID 15126343]
Small molecules without a cited paper, each acts on CEACAM1: 444795 [CancerDrugsDB]
Phosphorylation at Thr457 by CAMK2D [PhosphoSite, SIGNOR; PMID 24302721]
Phosphorylation at Ser459 by CAMK2D [PhosphoSite]
Phosphorylation at Tyr493 by SRC [HPRD, KEA, PhosphoSite, SIGNOR, phosphoELM; PMID 17570479, 9867848]
Phosphorylation at Ser508 by MAP3K10 [HPRD, KEA, PhosphoSite, phosphoELM; PMID 11850617]
Phosphorylation at Tyr520 by SRC [HPRD, KEA, PhosphoSite, SIGNOR, phosphoELM; PMID 9867848]
Binding partners, no direction known: ANXA2 [HPRD, SPIKE; PMID 14522961, 16189514]; FLNA [Adhesome, HPRD, Wang; PMID 16291724]; ITGB3 [Adhesome, InnateDB; PMID 11485912]; PTPN11 [Adhesome, HPRD, SPIKE, Wang; PMID 12108545, 9867848, 16189514]; PTPN6 [Adhesome, HPRD, InnateDB, SPIKE, Wang; PMID 18836450, 9867848, 16189514]; PXN [Adhesome, HPRD, InnateDB, Wang; PMID 11035932]; SHC1 [Adhesome, Cui2007, HPRD, NetPath, SPIKE, Wang; PMID 11694516, 15467833, 16189514]; TLN1 [Adhesome, Wang; PMID 15687237]

Intercellular roles and location: adhesion, cell adhesion, cell surface, cell surface ligand, extracellular, intracellular, plasma membrane, plasma membrane transmembrane, receptor, secreted, transmembrane
NetPath pathways: Epidermal growth factor receptor (EGFR)